Organism: Pseudomonas aeruginosa PAO1
Location: Cytoplasmic Membrane
General function: transport, transmembrane transport

Gene Ontology
Component: integral component of membrane
Process: transport; transmembrane transport

Protein: probable major facilitator superfamily (MFS) transporter probable MFS transporter (PA3137)